# 8-amino-8-demethylriboflavin-5'-phosphate phosphohydrolase
KEGG reaction R12114

[Equation]
8-Amino-8-demethylriboflavin 5'-phosphate + H2O <=> 8-Amino-8-demethylriboflavin + Orthophosphate

[Compounds]
  H2O (C00001, H2O)
  Orthophosphate (C00009, H3PO4)
  8-Amino-8-demethylriboflavin (C21646, C16H19N5O6)
  8-Amino-8-demethylriboflavin 5'-phosphate (C21805, C16H20N5O9P)

[Substrate-product pairs]
  8-Amino-8-demethylriboflavin / 8-Amino-8-demethylriboflavin 5'-phosphate (RC00017)

[Pathways]
  Biosynthesis of various antibiotics (map00998)
  Metabolic pathways (map01100)
  Biosynthesis of secondary metabolites (map01110)

[Modules]
  Roseoflavin biosynthesis, FMN => roseoflavin (M00890)

[Enzymes]
  (EC 3.1.3.-)

[Comment]
  enzyme not yet characterized
